Organism: Homo sapiens

Regulation collected from pathway and interaction resources:
- E2F4 (Transcription factor E2F4) regulates transcription of [this gene product] [HTRIdb; PMID 17531812]
- FOXP3 (Forkhead box protein P3) regulates transcription of [this gene product] [HTRIdb; PMID 20554955]

Intercellular roles and location: ecm, intracellular, secreted

Target: CLEC18A
Identifier: A5D8T8
Protein name: C-type lectin domain family 18 member A